Pathway figure: Canonical HH-signalling pathway and pharmacological inhibitors targeting this pathway that are under ongoing development as anticancer therapies
Paper: Targeting Notch, Hedgehog, and Wnt pathways in cancer stem cells: clinical update. Naoko Takebe, et al. Nat Rev Clin Oncol. ;12(8):445-464. PMC4520755, F2
Possible Homo sapiens genes, matched automatically to the figure's text: SMO, DHH, SUFU, GLI1, GLI3, GLI2, KIF3A, CCND1, CCNE1, MYC, BMI1

Caption: The canonical HH-signalling pathway and pharmacological inhibitors targeting this pathway that are under ongoing development as anticancer therapies. The HH-processing pathway involves HHC autocatalysis, and SKN and Dispatched proteins, which mediate the release of HHN ligands (IHH, DHH and SHH). In the absence of HHN binding, PTCH interacts with and inhibits the activity of SMO; HHN binding to PTCH releases its inhibitory effects on SMO, resulting in SMO accumulation and sequestration of COS and SUFU proteins in cilia, which releases the GLI transcription factors to exert their effects in the nucleus. KIF3A and β-arrestin are required for localization of SMO to cilia. GLI1/2 promote a gene-expression pattern relevant to tumorigenesis. Development of investigational anticancer agents that inhibit SMO activation is of great interest. In addition, other potential targets, such as extracellular HHN ligands, GLI1/2 activation, or inhibition of gene transcription are under preclinical investigation. Besides the FDA-approved agent vismodegib, a number of small-molecule inhibitors of SMO are currently under clinical investigation. Abbreviations: COS, Costal; DHH, Desert hedgehog; HH, Hedgehog; HHC, Hedgehog C-terminal domain; HHN, Hedgehog N-terminal domain; HIP, Hedgehog interacting protein; IHH, Indian hedgehog; Ptch, Patched; SHH, Sonic hedgehog; SKN, Skinny hedgehog; SMO, Smoothened; SUFU, suppressor of fused.
